FigS4-Cleft.ode (SBML model, repository matthiaskoenig/sbmlutils)

XPP model
This model was converted from XPP ode format to SBML using sbmlutils-0.1.5a6.
# XPP scripts for supplementary Figure S4C left of # Maex R, Grinevich VP, Grinevich V, Budygin E, Bencherif M, Gutkin B (2014) # Understanding the role a7 nicotinic receptors play in dopamine efflux # in nucleus accumbens. ACS Chemical Neuroscience 5, 1032-1040. # # Desensitization model of Figure 2B; varying the DC50 of a7 inactivation.
# Output is accumbal dopamine concentration in microM.
# Naming conventions # # V_ = membrane voltage of (neuron or neuron population) # R_ = release of (transmitter) # C_ = concentration of (transmitter) # I_ = membrane current of (channel or receptor) # P_ = presynatic membrane current of (receptor) # tau_ = time-constant of # tmin_ = minimum value of time-constant of # tmax_ = maximum value of time-constant of # inf_ = steady-state value of # act_ = level of activation of (receptor) # des_ = level of desensitisation of (receptor) # w_ = weight of # EC50_ = halfmax concentration of steady-state response # Ktau_ = halfmax concentration of time-constant # stim_ = stimulation by
# glu = glutamate or glu-ergic neuron (population) # dop = dopamine or dopamine-ergic neuron (population) # gab = gaba or gaba-ergic neuron (population) # ach = acetylcholine # nic = nicotine # a7 = alpha7-type nicACh receptor # a4b2 = alpha4-beta2-type nicACh receptor # bas = basal #
# Units # time seconds # concentration microMolar (nanoMolar in printed figures)
# Transfer functions (input-output) # sigmoid f(x) = 1/(1 + exp(-x)) # halfwave rectification hwr(x) = heav(x) * x # clipped at 0 and 1 clip(x) = (1 + (x-1) * (heav (1-x))) * heav(x) # Hill equation # Hill(x,K,n) = 1 / (1 + (K/x)^n) Hill(x,K,n) = x^n / (x^n + K^n) # competitive Hill ---THIS IS NEW and allows for competitive inhibition between up to three compounds --- compHill(x,y,z,wx,wy,wz,Kx,Ky,Kz,n) = \ (wx * x^n/(x^n + Kx^n * (1 + (y/Ky)^n + (z/Kz)^n))) + \ (wy * y^n/(y^n + Ky^n * (1 + (x/Kx)^n + (z/Kz)^n))) + \ (wz * z^n/(z^n + Kz^n * (1 + (x/Kx)^n + (y/Ky)^n))) # rectangular pulse rect_pulse(t,from,to,amp) = amp * (heav (t-from) - heav (t-to))
# THE MODEL (some of this code is based on Graupner & Gutkin)
# We now have two neuron populations sharing inputs from # glu neurons (mostly a7-driven) and through a4b2 receptors. # The parameter coefficients r and s specify the balance # between these inputs.
par s=0.8,r=0.8
# the dynamics of the dopaminergic neuron population V_dop
V_dop' = (-V_dop - I_gab + hwr (I_basDop + s*I_glu + r*I_b2)) / tau_Vdop
par tau_Vdop=0.02,I_basDop=0.1 aux aux_hwr=hwr (I_basDop + s*I_glu + r*I_b2)
# the dynamics of the gaba-ergic neuron population V_gab
V_gab' = (-V_gab + hwr ((1-s)*I_glu + (1-r)*I_b2)) / tau_Vgab
par tau_Vgab=0.02
# the (stationary) glutamatergic input I_glu to dopamine (and GABA) neurons
I_glu = w_glu * clip (V_glu + P_glu)
par w_glu=1,V_glu=0.1
# the (varying) gaba-ergic input I_gab to dopamine neurons
I_gab = w_gab * clip (V_gab + I_basGab)
aux auxI_gab=I_gab par w_gab=1.5 par I_basGab=-0.05 aux auxI_gab=I_gab
# the presynaptic facilitation of glu input to dopamine (and GABA) neurons
P_glu = P_a7
# the dynamics of presynaptic a7 receptors (same single variable for # glu inputs to dopamine cells in VTA and medium spiny neurons in striatum)
P_a7 = act_a7 * (1 - des_a7) aux auxP_a7=P_a7 aux auxact_a7=act_a7 aux auxsen_a7=1-des_a7
# /* activation of alpha7 */
act_a7' = (- act_a7 + inf_actA7) / tau_actA7
inf_actA7 = compHill(C_ach, C_nic, C_agA7, \ 1, w_actNicA7, w_actAgA7, \ EC50_A7ach, EC50_A7nic, EC50_A7ag, Hill_actA7)
par EC50_A7=80 par EC50_A7ach=68 par EC50_A7nic=13 par Hill_actA7=1.73 par EC50_A7ag=0.03 par w_actNicA7=0.8 par w_actAgA7=0.3 par tau_actA7=0.005
# /* desensitisation of alpha7 */
des_a7' = (- des_a7 + inf_desA7) / tau_desA7
inf_desA7 = compHill( 0, C_nic, C_agA7, \ 1, 1, 1, \ 1, IC50_A7nic, IC50_A7ag, Hill_desA7)
par IC50_A7nic=1.3 par Hill_desA7=2
# THIS IS THE PARAMETER VARIED IN THE FIGURE par IC50_A7ag=0.002 # par IC50_A7ag=0.004 # par IC50_A7ag=0.01 # par IC50_A7ag=0.1
tau_desA7 = tmin_desA7 + \ tmax_desA7 * (1 - inf_desA7) aux aux_tdA7=tau_desA7
par tmin_desA7=0.05 par tmax_desA7=120
# the dynamics of somatic a4b2 receptors on the soma/dendrite of dopamine neurons
I_b2 = act_b2 * (1 - des_b2)
aux auxI_b2=I_b2 aux auxact_b2=act_b2 aux auxsen_b2=1-des_b2
# /* activation of alpha4beta2 */
act_b2' = (- act_b2 + inf_actB2) / tau_actB2
inf_actB2 = compHill(C_ach, C_nic, C_agB2, \ 1, w_actNicB2, w_actAgB2, \ EC50_B2ach, EC50_B2nic, EC50_B2ag, Hill_actB2)
par EC50_actB2=30 par EC50_B2ach=30 par EC50_B2ag=30 par EC50_B2nic=0.23 par Hill_actB2=1.05 par w_actNicB2=2 par w_actAgB2=1 par tau_actB2=0.005
# /* desensitisation */
des_b2' = (- des_b2 + inf_desB2) / tau_desB2
inf_desB2 = Hill (C_nic + C_agB2, EC50_desB2, Hill_desB2)
tau_desB2 = tmin_desB2 + \ tmax_desB2 * Hill (Ktau_desB2, C_nic + C_agB2, Htau_desB2)
aux aux_tdB2=tau_desB2
par EC50_desB2=0.061 par Hill_desB2=0.5 par tmin_desB2=0.5 par tmax_desB2=600 par Ktau_desB2=0.11 par Htau_desB2=3
# the dynamics of dopamine release AND RE-UPTAKE # This is a bit complicated because for a fair comparison, all dopamine levels # are normalized to the same fixed baseline (about 50 nanoMolar). Hence we assume # that homeostatic mechanisms are at work that keep the baseline fixed under variable # parameter conditions (mostly varying cholinergic tones).
R_dop' = (C_basDop * (1 + (V_dop-ss_Vdop) / ss_Vdop) - R_dop) / tau_Rdop - R_dop * Vmax_Rdop / (R_dop + EC50_Rdop)
par tau_Rdop=0.2,P_a7bas=0.01 par C_basDop=0.1 # the following values are from Chen and Budygin 2007 par Vmax_Rdop=1.3 par EC50_Rdop=0.2
# the physiological (ach) and pharmacological (nic, specific a7 and a4b2 agonists) stimuli
# /* acetylcoline */ par C_ach=20 # par C_ach=30
# /* nicotine */ stim_nic = bas_nic + rect_pulse (t, 66, 67, dose_Nic) par dose_Nic=5
# we now simulate an alpha function as a second-order ode # the alpha-function is area normalized # to calculate its peak, take amplitude and divide by 10*e
C_nic_nic' = (-C_nic_nic + stim_nic)/tau1_nic C_nic' = (-C_nic + C_nic_nic)/tau2_nic
par tau1_nic=10,tau2_nic=10,bas_nic=0
# /* alpha7 agonist */
stim_a7 = rect_pulse (t, 36, 37, dose_Aga7) par dose_Aga7=0.3
C_agA7A7' = (-C_agA7A7 + stim_a7) / tau1_agA7 C_agA7' = (-C_agA7 + C_agA7A7) / tau2_agA7
par tau1_agA7=10,tau2_agA7=10
# /* alpha4 beta2 agonist */
stim_b2 = rect_pulse (t, 60, 61, 0) C_agB2' = (-C_agB2 + stim_b2) / tau_agB2
par tau_agB2=10
# /* calculating the steady-states (in reverse order) */ ss_Ib2 = compHill( C_ach, 0, 0, \ 1, w_actNicB2, w_actAgB2, \ EC50_B2ach, EC50_B2nic, EC50_B2ag, Hill_actB2) ss_Pa7 = compHill( C_ach, 0, 0, \ 1, w_actNicA7, w_actAgA7, \ EC50_A7ach, EC50_A7nic, EC50_A7ag, Hill_actA7) ss_Pglu = ss_Pa7 ss_Iglu = w_glu * clip (V_glu + ss_Pglu) ss_Vgab = hwr ((1-s)*ss_Iglu + (1-r)*ss_Ib2) ss_Igab = w_gab * clip (ss_Vgab + I_basGab) ss_Vdop = - ss_Igab + hwr (I_basDop + s*ss_Iglu + r*ss_Ib2) # aux auxss_Vdop=ss_Vdop
# the initial conditions act_a7(0)=0 des_a7(0)=0 act_b2(0)=0 des_b2(0)=0 V_dop(0)=0 V_gab(0)=0 C_nic(0)=bas_nic C_nic_nic(0)=bas_nic
# the numerical parameters @ MAXSTOR=500000 @ BOUNDS=1e+8 @ DT=0.005 @ TOTAL=150 @ xlo=20 @ xhi=120 @ ylo=0 @ yhi=0.12 @ METHOD=rk @ NJMP=20 @ YP=r_dop done
This file has been produced by sbmlutils.
Copyright © 2017 Matthias Koenig
Redistribution and use of any part of this model, with or without modification, are permitted provided that the following conditions are met:
Redistributions of this SBML file must retain the above copyright notice, this list of conditions and the following disclaimer.
Redistributions in a different form must reproduce the above copyright notice, this list of conditions and the following disclaimer in the documentation and/or other materials provided with the distribution.


Rules and equations
- d(v_dop)/dt = (-v_dop - i_gab + hwr(i_basdop + s * i_glu + r * i_b2)) / tau_vdop
- d(v_gab)/dt = (-v_gab + hwr((1 - s) * i_glu + (1 - r) * i_b2)) / tau_vgab
- d(act_a7)/dt = (-act_a7 + inf_acta7) / tau_acta7
- d(des_a7)/dt = (-des_a7 + inf_desa7) / tau_desa7
- d(act_b2)/dt = (-act_b2 + inf_actb2) / tau_actb2
- d(des_b2)/dt = (-des_b2 + inf_desb2) / tau_desb2
- d(r_dop)/dt = (c_basdop * (1 + (v_dop - ss_vdop) / ss_vdop) - r_dop) / tau_rdop - r_dop * vmax_rdop / (r_dop + ec50_rdop)
- d(c_nic_nic)/dt = (-c_nic_nic + stim_nic) / tau1_nic
- d(c_nic)/dt = (-c_nic + c_nic_nic) / tau2_nic
- d(c_aga7a7)/dt = (-c_aga7a7 + stim_a7) / tau1_aga7
- d(c_aga7)/dt = (-c_aga7 + c_aga7a7) / tau2_aga7
- d(c_agb2)/dt = (-c_agb2 + stim_b2) / tau_agb2
- aux_hwr = hwr(i_basdop + s * i_glu + r * i_b2)
- i_glu = w_glu * clip(v_glu + p_glu)
- i_gab = w_gab * clip(v_gab + i_basgab)
- auxi_gab = i_gab
- p_glu = p_a7
- p_a7 = act_a7 * (1 - des_a7)
- auxp_a7 = p_a7
- auxact_a7 = act_a7
- auxsen_a7 = 1 - des_a7
- inf_acta7 = comphill(c_ach, c_nic, c_aga7, 1, w_actnica7, w_actaga7, ec50_a7ach, ec50_a7nic, ec50_a7ag, hill_acta7)
- inf_desa7 = comphill(0, c_nic, c_aga7, 1, 1, 1, 1, ic50_a7nic, ic50_a7ag, hill_desa7)
- tau_desa7 = tmin_desa7 + tmax_desa7 * (1 - inf_desa7)
- aux_tda7 = tau_desa7
- i_b2 = act_b2 * (1 - des_b2)
- auxi_b2 = i_b2
- auxact_b2 = act_b2
- auxsen_b2 = 1 - des_b2
- inf_actb2 = comphill(c_ach, c_nic, c_agb2, 1, w_actnicb2, w_actagb2, ec50_b2ach, ec50_b2nic, ec50_b2ag, hill_actb2)
- inf_desb2 = hill(c_nic + c_agb2, ec50_desb2, hill_desb2)
- tau_desb2 = tmin_desb2 + tmax_desb2 * hill(ktau_desb2, c_nic + c_agb2, htau_desb2)
- aux_tdb2 = tau_desb2
- stim_nic = bas_nic + rect_pulse(t, 66, 67, dose_nic)
- stim_a7 = rect_pulse(t, 36, 37, dose_aga7)
- stim_b2 = rect_pulse(t, 60, 61, 0)
- ss_ib2 = comphill(c_ach, 0, 0, 1, w_actnicb2, w_actagb2, ec50_b2ach, ec50_b2nic, ec50_b2ag, hill_actb2)
- ss_pa7 = comphill(c_ach, 0, 0, 1, w_actnica7, w_actaga7, ec50_a7ach, ec50_a7nic, ec50_a7ag, hill_acta7)
- ss_pglu = ss_pa7
- ss_iglu = w_glu * clip(v_glu + ss_pglu)
- ss_vgab = hwr((1 - s) * ss_iglu + (1 - r) * ss_ib2)
- ss_igab = w_gab * clip(ss_vgab + i_basgab)
- ss_vdop = -ss_igab + hwr(i_basdop + s * ss_iglu + r * ss_ib2)
- t = time

Functions
- max(x, y) = {x if x > y; otherwise y}
- min(x, y) = {x if x < y; otherwise y}
- heav(x) = {0 if x < 0; 0.5 if x = 0; 1 if x > 0; otherwise 0}
- mod(x, y) = {x - y * ceiling(x / y) if x < 0 xor y < 0; otherwise x - y * floor(x / y)}
- f(x) = 1 / (1 + exp(-x))
- hwr(x) = heav(x) * x
- clip(x) = (1 + (x - 1) * heav(1 - x)) * heav(x)
- hill(x, k, n) = x^n / (x^n + k^n)
- comphill(x, y, z, wx, wy, wz, kx, ky, kz, n) = wx * x^n / (x^n + kx^n * (1 + (y / ky)^n + (z / kz)^n)) + wy * y^n / (y^n + ky^n * (1 + (x / kx)^n + (z / kz)^n)) + wz * z^n / (z^n + kz^n * (1 + (x / kx)^n + (y / ky)^n))
- rect_pulse(t, from, to, amp) = amp * (heav(t - from) - heav(t - to))

Parameters
s (s = 0.8) = 0.8; r (r = 0.8) = 0.8; tau_vdop (tau_vdop = 0.02) = 0.02; i_basdop (i_basdop = 0.1) = 0.1; tau_vgab (tau_vgab = 0.02) = 0.02; w_glu (w_glu = 1) = 1; v_glu (v_glu = 0.1) = 0.1; w_gab (w_gab = 1.5) = 1.5; i_basgab (i_basgab = -0.05) = -0.05; ec50_a7 (ec50_a7 = 80) = 80; ec50_a7ach (ec50_a7ach = 68) = 68; ec50_a7nic (ec50_a7nic = 13) = 13
hill_acta7 (hill_acta7 = 1.73) = 1.73; ec50_a7ag (ec50_a7ag = 0.03) = 0.03; w_actnica7 (w_actnica7 = 0.8) = 0.8; w_actaga7 (w_actaga7 = 0.3) = 0.3; tau_acta7 (tau_acta7 = 0.005) = 0.005; ic50_a7nic (ic50_a7nic = 1.3) = 1.3; hill_desa7 (hill_desa7 = 2) = 2; ic50_a7ag (ic50_a7ag = 0.002) = 0.002; tmin_desa7 (tmin_desa7 = 0.05) = 0.05; tmax_desa7 (tmax_desa7 = 120) = 120; ec50_actb2 (ec50_actb2 = 30) = 30; ec50_b2ach (ec50_b2ach = 30) = 30
ec50_b2ag (ec50_b2ag = 30) = 30; ec50_b2nic (ec50_b2nic = 0.23) = 0.23; hill_actb2 (hill_actb2 = 1.05) = 1.05; w_actnicb2 (w_actnicb2 = 2) = 2; w_actagb2 (w_actagb2 = 1) = 1; tau_actb2 (tau_actb2 = 0.005) = 0.005; ec50_desb2 (ec50_desb2 = 0.061) = 0.061; hill_desb2 (hill_desb2 = 0.5) = 0.5; tmin_desb2 (tmin_desb2 = 0.5) = 0.5; tmax_desb2 (tmax_desb2 = 600) = 600; ktau_desb2 (ktau_desb2 = 0.11) = 0.11; htau_desb2 (htau_desb2 = 3) = 3
tau_rdop (tau_rdop = 0.2) = 0.2; p_a7bas (p_a7bas = 0.01) = 0.01; c_basdop (c_basdop = 0.1) = 0.1; vmax_rdop (vmax_rdop = 1.3) = 1.3; ec50_rdop (ec50_rdop = 0.2) = 0.2; c_ach (c_ach = 20) = 20; dose_nic (dose_nic = 5) = 5; tau1_nic (tau1_nic = 10) = 10; tau2_nic (tau2_nic = 10) = 10; bas_nic (bas_nic = 0) = 0; dose_aga7 (dose_aga7 = 0.3) = 0.3; tau1_aga7 (tau1_aga7 = 10) = 10
tau2_aga7 (tau2_aga7 = 10) = 10; tau_agb2 (tau_agb2 = 10) = 10; act_a7 (act_a7 = 0) = 0; des_a7 (des_a7 = 0) = 0; act_b2 (act_b2 = 0) = 0; des_b2 (des_b2 = 0) = 0; v_dop (v_dop = 0) = 0; v_gab (v_gab = 0) = 0; c_nic = 0; c_nic_nic = 0; r_dop = 0; c_aga7a7 = 0
c_aga7 = 0; c_agb2 = 0

Initial assignments
- c_nic = bas_nic
- c_nic_nic = bas_nic